probable molybdopterin biosynthesis protein MoeB (PA2103); also called moeB

Organism: Pseudomonas aeruginosa PAO1
Location: Cytoplasmic
Specific function: catalytic activity